# BABU_PPV-INFECTED-PROTOPLAST_RNA-VIRUSE_UP

Organism: Arabidopsis thaliana
Source: PlantGSEA

Induced by infections of PPV and other positive sense RNA viruses (Table S8 PubmedID:18613973)

Background Virus infection induces the activation and suppression of global gene expression in the host. Profiling gene expression changes in the host may provide insights into the molecular mechanisms that underlie host physiological and phenotypic responses to virus infection. In this study, the Arabidopsis Affymetrix atH1 array was used to assess global gene expression changes in Arabidopsis thaliana plants infected with Plum pox virus (PPV). To identify early genes in response to PPV infection, an Arabidopsis synchronized single-cell transformation system was developed. Arabidopsis protoplasts were transfected with a PPV infectious clone and global gene expression changes in the transfected protoplasts were profiled. Results Microarray analysis of PPV-infected Arabidopsis leaf tissues identified 2013 and 1457 genes that were significantly (Q ¡Ü 0.05) up- (¡Ý 2.5 fold) and downregulated (¡Ü -2.5 fold), respectively. Genes associated with soluble sugar, starch and amino acid, intracellular membrane/membrane-bound organelles, chloroplast, and protein fate were upregulated, while genes related to development/storage proteins, protein synthesis and translation, and cell wall-associated components were downregulated. These gene expression changes were associated with PPV infection and symptom development. Further transcriptional profiling of protoplasts transfected with a PPV infectious clone revealed the upregulation of defence and cellular signalling genes as early as 6 hours post transfection. A cross sequence comparison analysis of genes differentially regulated by PPV-infected Arabidopsis leaves against uniEST sequences derived from PPV-infected leaves of Prunus persica, a natural host of PPV, identified orthologs related to defence, metabolism and protein synthesis. The cross comparison of genes differentially regulated by PPV infection and by the infections of other positive sense RNA viruses revealed a common set of 416 genes. These identified genes, particularly the early responsive genes, may be critical in virus infection. Conclusion Gene expression changes in PPV-infected Arabidopsis are the molecular basis of stress and defence-like responses, PPV pathogenesis and symptom development. The differentially regulated genes, particularly the early responsive genes, and a common set of genes regulated by infections of PPV and other positive sense RNA viruses identified in this study are candiDates suiTable for further functional characterization to shed lights on molecular virus-host interactions

Genes (200):
ABCB14, ABCC1, ABCC4, ABCF5, ABCG19, ACBP2, ACBP4, ACT8, ACX1, ADR1-L1, ALDH2B7, ALDH7B4, ALIS1, AMT1;1, AMT2, ASN2, ASP2, AT1G05320, AT1G11860, AT1G12010, AT1G12470, AT1G19880, AT1G21380, AT1G22930, AT1G27200,
AT1G30700, AT1G31910, AT1G54010, AT1G56530, AT1G56660, AT1G60420, AT1G64680, AT1G71970, AT1G74470, AT1G77500, AT2G13440, AT2G15690, AT2G20560, AT2G25450, AT2G31610, AT2G36580, AT2G37220, AT2G37660, AT2G38000, AT2G40760, AT3G02530, AT3G04760, AT3G05640, AT3G17410, AT3G17710,
AT3G19850, AT3G44590, AT3G54400, AT3G58510, AT3G58600, AT4G16430, AT4G26370, AT4G28080, AT4G32250, AT4G39240, AT5G02760, AT5G05250, AT5G14920, AT5G20000, AT5G49530, AT5G59990, AT5G65260, AtATG18a, ATCS, ATCTH, ATSIK, BAG7, BAM5, BBX14, BCAT3,
BEE2, BGLU18, BIP1, BON1, BRL3, C4H, CAT2, CBR, CCS, CER1, CER2, CER9, CEV1, ChlAKR, CIPK15, CNX1, CP33, CPN60A, CRB, CRD1, CRT1a, CRT1b, CYP81D4, CYP83A1, CYP91A2,
DEG2, DHS1, DIT2.1, DJ1A, DL3, dNK, DWF1, ECT8, emb2726, ESP3, EULS3, EXPA10, FAP1, FBA8, FBH4, G2484-1, G4, GAD2, GAMMA-TIP, GAPC1, GLDP1, GLDP2, GLU1, GPAT4, GSA1,
GSH1, GSL10, GSTU20, HA2, HSL1, HSP81-2, Hsp81.4, ILL1, J3, KCS10, KINESIN-13A, KT2, LCBK1, LTPG2, MAM1, MBD10, MCCB, MIPS3, MPK6, MSL10, mtHsc70-1, MTHSC70-2, NAS1, NDPK2, NDT2,
NF-YA3, NF-YB2, NIA2, NINJA, OMT1, ORP3B, PDIL1-1, PDIL1-2, PELPK1, PEPR1, PETE1, PFK4, PFK7, PMDH2, PME44, PMEPCRA, PMR6, PMT5, PPC2, PPOX, PRK, PRR9, PSRP6, RABE1b, RBP45A,
RCA, RCD1, RH8, RPL4, RPN8A, RPS17, SAHH2, SCAR2, SCL13, SDH1-1, SHM1, SINAT2, SPD1, SPDS3, Tic62, TPS11, TRIP-1, TRM3, TSBtype2, TT4, TUB5, UGT74B1, WDL1, XPL1, YSL2

Authors: Liming Lai and Xijin Ge
Collection: Literature
